Pathway: 5-phospho-alpha-D-ribose 1-diphosphate biosynthesis
Organism: Vibrio vulnificus (strain YJ016)

Class: Metabolic intermediate biosynthesis

Sub-pathway: 5-phospho-alpha-D-ribose 1-diphosphate from D-ribose 5-phosphate (route I)
Step 1 of 1: Ribose-phosphate pyrophosphokinase, gene prs (VV0926), UniProt Q7MMZ1, EC 2.7.6.1
  D-ribose 5-phosphate + ATP = 5-phospho-alpha-D-ribose 1-diphosphate + AMP + H(+) [RHEA:15609]
  Cofactors: Mg(2+)
  Location: Cytoplasm
  Evidence for the pathway: by sequence model
